A drug

Properties:
  Formula: C8H19NO. HCl
  Exact mass: 181.1233
  Mol weight: 181.70

Efficacy:
  Vasodilator (coronary)

This drug is Heptaminol hydrochloride.
KEGG drug D08038
Also called: Hept-a-myl (TN)

Classification:
  Anatomical Therapeutic Chemical (ATC) classification > C CARDIOVASCULAR SYSTEM > C01 CARDIAC THERAPY > C01D VASODILATORS USED IN CARDIAC DISEASES > C01DX Other vasodilators used in cardiac diseases > C01DX08 Heptaminol

Comment:
  ATC code: C01DX08
  Chemical structure group: DG00236

Cross-references:
  CAS: 543-15-7
  PubChem: 96024731
  LigandBox: D08038
